Regulon: YtlI regulon
Species: Bacillus subtilis 168
Database: DBTBS 4.1
Description: Regulation of sulfur metabolism
Factor type: LysR family
Consensus sequence: ATTANNATTACTGNNGTNANNNNTTANTTTTTTTGATTAG
Positions: relative to the transcription start

Activated targets (1):
Operon ytmIJKLMNO-ytnIJ-ribR-ytnLM
  - ytmI: SigA promoter, site ATCATTAAAATTACTGAAGTGAAGGTTTACTTTTTTTGATTAGTCA at -76:-31, Coppee JY, et al. (2001): DB; Burguiere P, et al. (2005): RG DP DB SDM GS
